wnt11 (ZFIN:ZDB-GENE-980526-249)
GO-CAM causal activity model. Organism: Danio rerio.

Annotated activities:
- wnt11 acts causally upstream of or within cell migration involved in gastrulation [mutant phenotype: PMID 15630025]
- wnt11 acts causally upstream of or within pharyngeal system development [genetic interaction: PMID 25142463]
- wnt11 acts causally upstream of or within embryonic viscerocranium morphogenesis [mutant phenotype: PMID 23375584]
- wnt11 acts causally upstream of or within heart development [genetic interaction: PMID 15630025]
- wnt11 acts causally upstream of or within heart looping [genetic interaction: PMID 23533583]